Organism: Pseudomonas aeruginosa PAO1
Source: PAMDB

Proteins
Acyl-CoA thioesterase 2 (tesB, PA3942); Acyl-CoA thioesterase I (tesA, PA2856); probable enoyl-CoA hydratase/isomerase (PA4980); probable enoyl-CoA hydratase/isomerase (PA4330); probable enoyl-CoA hydratase/isomerase (PA2767); probable enoyl-CoA hydratase/isomerase (PA1021); probable enoyl-CoA hydratase/isomerase (PA0744)

Metabolites
3-hydroxy-5-cis-tetradecenoyl-CoA; H2O; H+; (3E,5Z)-tetradecadienoate; coenzyme+A; 2-trans,5-cis-tetradecadienoyl-CoA; 3-trans,5-cis-tetradecadienoyl-CoA

Pathway: oleate β-oxidation (PWY0-1337)